Intracellular Signaling in Insulin-mediated Regulation of Drug Metabolizing Enzyme Gene and Protein Expression
PMC1828071

Possible Homo sapiens genes, matched automatically to the figure's text: IGF1, GRB2, CRK, PDK1, PDK2, GRB10, BAD, GSK3A, TSC2, TSC1, PDE3B, RHEB, MTOR, RICTOR, EIF4B, EIF4E, FOXO1
